RHEA:10172: hydroxybutyrate-dimer hydrolase

Enzyme classification: EC 3.1.1.22, hydroxybutyrate-dimer hydrolase
Equation: (3R)-hydroxybutanoate dimer + H2O = 2 (R)-3-hydroxybutanoate + H(+)
Participants:
- (3R)-hydroxybutanoate dimer [(R)-3-[(R)-3-hydroxybutanoyloxy]butanoate]: CHEBI:10979; formula C8H13O5, charge -1; SMILES C[C@H](CC(=O)[O-])OC(=O)C[C@@H](C)O
- H2O [water]: CHEBI:15377; formula H2O, charge 0; SMILES O
- 2 x (R)-3-hydroxybutanoate [(R)-3-hydroxybutyrate]: CHEBI:10983; formula C4H7O3, charge -1; SMILES C[C@@H](O)CC(=O)[O-]
- H(+) [hydron]: CHEBI:15378; formula H, charge 1; SMILES [H+]
Reaction SMILES (left to right): C[C@H](CC(=O)[O-])OC(=O)C[C@@H](C)O.[H]O[H]>>C[C@@H](O)CC(=O)[O-].C[C@@H](O)CC(=O)[O-].[H+]
Status: approved, chemically balanced.
Gene Ontology function: GO:0047989 hydroxybutyrate-dimer hydrolase activity
Cross-references: MetaCyc HYDROXYBUTYRATE-DIMER-HYDROLASE-RXN; KEGG R00048

Enzymes curated in Swiss-Prot (29 proteins, 27 organisms):
- Cupriavidus necator (strain ATCC 17699 / DSM 428 / KCTC 22496 / NCIMB 10442 / H16 / Stanier 337) (Ralstonia eutropha): phaZ2, D-(-)-3-hydroxybutyrate oligomer hydrolase (Q0K9H3; by sequence model); phaZc, 3-hydroxybutyrate-oligomer hydrolase (Q4W8C9; physiological direction left-to-right; experimental; PMID:16030206)
- Albidiferax ferrireducens (strain ATCC BAA-621 / DSM 15236 / T118) (Rhodoferax ferrireducens): Rfer_3022, D-(-)-3-hydroxybutyrate oligomer hydrolase (Q21U20; by sequence model)
- Azoarcus olearius: azo3634, D-(-)-3-hydroxybutyrate oligomer hydrolase (A1KBP4; by sequence model)
- Burkholderia ambifaria (strain ATCC BAA-244 / DSM 16087 / CCUG 44356 / LMG 19182 / AMMD) (Burkholderia cepacia (strain AMMD)): Bamb_0719, D-(-)-3-hydroxybutyrate oligomer hydrolase (Q0BHU5; by sequence model)
- Burkholderia cenocepacia (strain HI2424): Bcen2424_0840, D-(-)-3-hydroxybutyrate oligomer hydrolase (A0K516; by sequence model)
- Burkholderia lata (strain ATCC 17760 / DSM 23089 / LMG 22485 / NCIMB 9086 / R18194 / 383): Bcep18194_A3932, D-(-)-3-hydroxybutyrate oligomer hydrolase (Q39J35; by sequence model)
- Burkholderia mallei (strain ATCC 23344): BMA2028, D-(-)-3-hydroxybutyrate oligomer hydrolase (Q62I60; by sequence model)
- Burkholderia mallei (strain NCTC 10229): BMA10229_A2720, D-(-)-3-hydroxybutyrate oligomer hydrolase (A2S9Q3; by sequence model)
- Burkholderia mallei (strain NCTC 10247): BMA10247_1890, D-(-)-3-hydroxybutyrate oligomer hydrolase (A3MME1; by sequence model)
- Burkholderia mallei (strain SAVP1): BMASAVP1_A0886, D-(-)-3-hydroxybutyrate oligomer hydrolase (A1V1X3; by sequence model)
- Burkholderia orbicola (strain AU 1054): Bcen_0357, D-(-)-3-hydroxybutyrate oligomer hydrolase (Q1BYN6; by sequence model)
- Burkholderia pseudomallei (strain 1106a): BURPS1106A_3184, D-(-)-3-hydroxybutyrate oligomer hydrolase (A3NYK1; by sequence model)
- Burkholderia pseudomallei (strain 1710b): BURPS1710b_3200, D-(-)-3-hydroxybutyrate oligomer hydrolase (Q3JPD1; by sequence model)
- Burkholderia pseudomallei (strain 668): BURPS668_3147, D-(-)-3-hydroxybutyrate oligomer hydrolase (A3NCT8; by sequence model)
- Burkholderia pseudomallei (strain K96243): BPSL2716, D-(-)-3-hydroxybutyrate oligomer hydrolase (Q63RF6; by sequence model)
- Burkholderia thailandensis (strain ATCC 700388 / DSM 13276 / CCUG 48851 / CIP 106301 / E264): BTH_I1420, D-(-)-3-hydroxybutyrate oligomer hydrolase (Q2SYN3; by sequence model)
- Burkholderia vietnamiensis (strain G4 / LMG 22486) (Burkholderia cepacia (strain R1808)): Bcep1808_0779, D-(-)-3-hydroxybutyrate oligomer hydrolase (A4JBY8; by sequence model)
- Cupriavidus metallidurans (strain ATCC 43123 / DSM 2839 / NBRC 102507 / CH34) (Ralstonia metallidurans): Rmet_1960, D-(-)-3-hydroxybutyrate oligomer hydrolase (Q1LLY7; by sequence model)
- Cupriavidus pinatubonensis (strain JMP 134 / LMG 1197) (Cupriavidus necator (strain JMP 134)): Reut_A1981, D-(-)-3-hydroxybutyrate oligomer hydrolase (Q46ZT8; by sequence model)
- Delftia acidovorans (Pseudomonas acidovorans) (Comamonas acidovorans): phaZCac, Poly(3-hydroxybutyrate) depolymerase (O05527; physiological direction left-to-right; curator inference; PMID:9406404)
- Marinobacter nauticus (strain ATCC 700491 / DSM 11845 / VT8) (Marinobacter aquaeolei): Maqu_0083, D-(-)-3-hydroxybutyrate oligomer hydrolase (A1TWS1; by sequence model)
- Paraburkholderia xenovorans (strain LB400): Bxeno_B0795, D-(-)-3-hydroxybutyrate oligomer hydrolase (Q13Q76; by sequence model)
- Paracidovorax citrulli (strain AAC00-1) (Acidovorax citrulli): Aave_3005, D-(-)-3-hydroxybutyrate oligomer hydrolase (A1TRI4; by sequence model)
- Polaromonas naphthalenivorans (strain CJ2): Pnap_3987, D-(-)-3-hydroxybutyrate oligomer hydrolase (A1VUF3; by sequence model)
- Polaromonas sp. (strain JS666 / ATCC BAA-500): Bpro_4732, D-(-)-3-hydroxybutyrate oligomer hydrolase (Q122D1; by sequence model)
- Ralstonia nicotianae (strain ATCC BAA-1114 / GMI1000) (Ralstonia solanacearum): RSc1334, D-(-)-3-hydroxybutyrate oligomer hydrolase (Q8XZR1; by sequence model)
- Ralstonia pickettii (Burkholderia pickettii): D-(-)-3-hydroxybutyrate oligomer hydrolase (O05690; by sequence model); D-(-)-3-hydroxybutyrate oligomer hydrolase (Q9X6X9; by sequence model)

Literature: PMID:4954074, PMID:12775684, PMID:16030206, PMID:15170237
